nme2b.1 (ZFIN:ZDB-GENE-000210-32)
GO-CAM causal activity model. Organism: Danio rerio.

Annotated activities:
- nme2b.1 acts causally upstream of or within regulation of angiogenesis [mutant phenotype: PMID 25147336]
- nme2b.1 acts causally upstream of or within GTP biosynthetic process [mutant phenotype: PMID 19805292]
- nme2b.1 has nucleoside diphosphate kinase activity [mutant phenotype: PMID 19805292]